Organism: Mus musculus

Ligands in cell-cell communication lists:
1. Egf (Pro-epidermal growth factor): listed by Ding 2016

Receptor: Pik3r2
Protein name: Phosphatidylinositol 3-kinase regulatory subunit beta